2-methyl-5-HT
Homo sapiens, Comparative Toxicogenomics Database, MeSH C045918

Interactions in context:
- 2-methyl-5-HT promotes the reaction [Lipopolysaccharides results in increased secretion of CXCL8 protein] (PMID 15802305)
- 2-methyl-5-HT binds to and results in increased activity of HTR3A protein (PMID 15802305)
- 2-methyl-5-HT promotes the reaction [Lipopolysaccharides results in increased secretion of IL1B protein] (PMID 15802305)
- 2-methyl-5-HT promotes the reaction [Lipopolysaccharides results in increased secretion of IL6 protein] (PMID 15802305)
